Reaction catalysed:
- S-(2E,6E)-farnesyl-L-cysteine + O2 + H2O = (2E,6E)-farnesal + L-cysteine + H2O2
Rhea reactions: S-(2E,6E)-farnesyl-L-cysteine + O2 + H2O = (2E,6E)-farnesal + L-cysteine + H2O2 (RHEA:30231)
Cofactors recorded on its proteins: FAD (1)

Swiss-Prot proteins (1 in 1 organisms):
- Arabidopsis thaliana (Mouse-ear cress): FCLY (P57681)

This is EC 1.8.3.6, farnesylcysteine lyase.
Other names: FC lyase
Class: Oxidoreductases (EC 1.-.-.-) > Acting on a sulfur group of donors (EC 1.8.-.-) > With oxygen as acceptor (EC 1.8.3.-)
Comments:
- In contrast to mammalian EC 1.8.3.5 the farnesylcysteine lyase from Arabidopsis is specific for S-farnesyl-L-cysteine and shows no activity with S-geranylgeranyl-L-cysteine.
